Reaction: H(+) [side 1] + ADP [side 1] + Phosphatidylserine (dioctadecanoyl, n-C18:0) [side 2] + phosphate [side 1] = ATP [side 1] + Phosphatidylserine (dioctadecanoyl, n-C18:0) [side 1] + H2O [side 1]
Mass and charge balanced. Transport between compartments.
Compounds:
- H(+) (MNXM1; mnx:PROTON), H, charge 1, SMILES [H+]
- ADP (MNXM40333; chebi:456216), C10H12N5O10P2, charge -3, SMILES NC1=NC=NC2=C1N=CN2[C@@H]1O[C@H](COP(=O)([O-])OP(=O)([O-])[O-])[C@@H](O)[C@H]1O
- Phosphatidylserine (dioctadecanoyl, n-C18:0) (MNXM740000; biggM:ps180), C42H80NO10P, charge -2, SMILES CCCCCCCCCCCCCCCCCC(=O)OCC(COP(=O)([O-])OCCNC(=O)[O-])OC(=O)CCCCCCCCCCCCCCCCC
- phosphate (MNXM9; chebi:43474), HO4P, charge -2, SMILES [H]OP(=O)([O-])[O-]
- ATP (MNXM3; chebi:30616), C10H12N5O13P3, charge -4, SMILES NC1=NC=NC2=C1N=CN2[C@@H]1O[C@H](COP(=O)([O-])OP(=O)([O-])OP(=O)([O-])[O-])[C@@H](O)[C@H]1O
- H2O (WATER; mnx:WATER), H2O, charge 0, SMILES [H]O[H]

The same reaction in each source database:
- BiGG: ADP C10H12N5O10P2 [cytosol] + H+ [cytosol] + Phosphate [cytosol] + Phosphatidylserine (dioctadecanoyl, n-C18:0) [periplasm] = ATP C10H12N5O13P3 [cytosol] + H2O H2O [cytosol] + Phosphatidylserine (dioctadecanoyl, n-C18:0) [cytosol]

Names: Phosphatidylserine transport via ABC system (n-C18:0, periplasm)

Source identifiers: BiGG PS180abcpp
MetaNetX MNXR103223
